Rhoj (MGI:MGI:1931551)
GO-CAM causal activity model. Organism: Mus musculus.

Annotated activities:
- Rhoj has GTPase activity [sequence similarity: PMID 10967094]
- Rhoj acts causally upstream of or within actin cytoskeleton organization [direct assay: PMID 10967094]
- Rhoj acts causally upstream of or within regulation of cell shape [direct assay: PMID 10967094]
- Rhoj acts causally upstream of or within retina vasculature morphogenesis in camera-type eye [mutant phenotype: PMID 22535667]
- Rhoj acts causally upstream of or within Rho protein signal transduction [direct assay: PMID 10967094]
- Rhoj has protein binding; input Dock10 [physical interaction: PMID 15710388]
- Rhoj has protein binding; input Pak1 [physical interaction: PMID 10967094]